2,4,6-trinitrophenol and 2,4-dinitrophenol degradation (MetaCyc pathway; reactions matched in BKMS-react)

-  (EC 1.7.1): 2,4-dinitrophenol + NADPH = O-[5-(oxidonitroso)-4-oxocyclohex-2-en-1-ylidenenitroso]oxidanidolate + NADP+
   note: natural substrates
   ids: MetaCyc RXN-16304
- no enzyme assigned: O-[5-(hydroxynitroso)-3-(oxidonitroso)-2-oxocyclohexylidenenitroso]oxidanidolate = O-[5-(oxidonitroso)-4-oxocyclohex-2-en-1-ylidenenitroso]oxidanidolate + nitrite + H+
   note: natural substrates
   ids: MetaCyc RXN-16306
-  (EC 1.3.98): O-[5-(hydroxynitroso)-3-(oxidonitroso)-2-oxocyclohexylidenenitroso]oxidanidolate + oxidized factor 420 = O-[3-nitro-5-(oxidonitroso)-4-oxocyclohex-2-en-1-ylidenenitroso]oxidanidolate + reduced factor 420
   note: natural substrates, generic, protein
   ids: MetaCyc RXN-16310
-  (EC 5.3.99): O-[5-(hydroxynitroso)-3-(oxidonitroso)-2-oxocyclohexylidenenitroso]oxidanidolate = O-[5-nitro-3-(oxidonitroso)-2-oxocyclohexylidenenitroso]oxidanidolate
   note: natural substrates
   ids: MetaCyc RXN-16311
- no enzyme assigned: O-[5-(oxidonitroso)-4-oxocyclohex-2-en-1-ylidenenitroso]oxidanidolate + reduced factor 420 + H+ = 2,4-dinitrocyclohexan-1-one + oxidized factor 420
   note: natural substrates, generic, protein
   ids: MetaCyc RXN-16308
-  (EC 1.3.98.M5): O-[3-nitro-5-(oxidonitroso)-4-oxocyclohex-2-en-1-ylidenenitroso]oxidanidolate + oxidized factor 420 + H+ = 2,4,6-trinitrophenol + reduced factor 420
   note: natural substrates, generic, protein
   ids: MetaCyc RXN-16305
- no enzyme assigned: 2,4-dinitrocyclohexan-1-one + H2O = 4,6-dinitrohexanoate + H+
   note: natural substrates
   ids: MetaCyc RXN-16309
Gene names in square brackets are Swiss-Prot proteins with that EC number.